An enzyme

Reaction
- ATP + [ThiI sulfur-carrier protein]-S-sulfanyl-L-cysteine + uracil in tRNA + 2 reduced ferredoxin [iron-sulfur] cluster = AMP + diphosphate + 4-thiouracil in tRNA + [ThiI sulfur-carrier protein]-L-cysteine + 2 oxidized ferredoxin [iron-sulfur] cluster

Reactions in KEGG
- [Enzyme]-S-sulfanylcysteine + Adenylyl-[sulfur-carrier protein] + Reduced acceptor <=> AMP + Thiocarboxy-[sulfur-carrier protein] + [Enzyme]-cysteine + Acceptor (R07461)
- L-Cysteine + 'Activated' tRNA <=> L-Serine + tRNA containing a thionucleotide (R03923)

Substrates
- ATP; [ThiI sulfur-carrier protein]-S-sulfanyl-L-cysteine; uracil in tRNA; reduced ferredoxin [iron-sulfur] cluster

Products
- AMP; diphosphate; 4-thiouracil in tRNA; [ThiI sulfur-carrier protein]-L-cysteine; oxidized ferredoxin [iron-sulfur] cluster

Pathways
- Thiamine metabolism (map00730)
- Metabolic pathways (map01100)

Name of this enzyme: tRNA uracil 4-sulfurtransferase
EC 2.8.1.4
Class: Transferases > Transferring sulfur-containing groups > Sulfurtransferases
Systematic name: [ThiI sulfur-carrier protein]-S-sulfanyl-L-cysteine:uracil in tRNA sulfurtransferase
Also called: thiI (gene name); transfer ribonucleate sulfurtransferase (ambiguous); RNA sulfurtransferase (ambiguous); ribonucleate sulfurtransferase (ambiguous); transfer RNA sulfurtransferase (ambiguous); transfer RNA thiolase (ambiguous); L-cysteine:tRNA sulfurtransferase (incorrect); tRNA sulfurtransferase (ambiguous)

Comment
- The enzyme, found in bacteria and archaea, is activated by EC 2.8.1.7, cysteine desulfurase, which transfers a sulfur atom to an internal L-cysteine residue, forming a cysteine persulfide. The activated enzyme then transfers the sulfur to a uridine in a tRNA chain in a reaction that requires ATP. The enzyme from the bacterium Escherichia coli forms 4-thiouridine only at position 8 of tRNA. The enzyme also participates in the biosynthesis of the thiazole moiety of thiamine, but different domains are involved in the two processes.

Orthologs
- tRNA uracil 4-sulfurtransferase (thiI, K03151): E. coli thiI

History
- EC 2.8.1.4 created 1984, modified 2017

References
- Abrell JW et al. The biosynthesis of 4-thiouridylate. Separation and purification of two enzymes in the transfer ribonucleic acid-sulfurtransferase system. J Biol Chem 246:294-301 (1971) PMID:5541999
- Hayward RS and Weiss SB. RNA thiolase: the enzymatic transfer of sulfur from cysteine to sRNA in Escherichia coli extracts. Proc Natl Acad Sci U S A 55:1161-8 (1966) PMID:5334200
- Lipsett MN and Peterkofsky A. Enzymatic thiolation of E. coli sRNA. Proc Natl Acad Sci U S A 55:1169-74 (1966) PMID:5334201
- Wong TW et al. Ribonucleic acid sulfurtransferase from Bacillus subtilis W168. Sulfuration with beta-mercaptopyruvate and properties of the enzyme system. Biochemistry 9:2376-86 (1970) PMID:4987417
- Kambampati R and Lauhon CT. Evidence for the transfer of sulfane sulfur from IscS to ThiI during the in vitro biosynthesis of 4-thiouridine in Escherichia coli tRNA. J Biol Chem 275:10727-30 (2000) PMID:10753862
- Mueller EG et al. The role of the cysteine residues of ThiI in the generation of 4-thiouridine in tRNA. J Biol Chem 276:33588-95 (2001) PMID:11443125
- Lauhon CT et al. Substrate specificity for 4-thiouridine modification in Escherichia coli. J Biol Chem 279:23022-9 (2004) PMID:15037613
- Neumann P et al. Crystal structure of a 4-thiouridine synthetase-RNA complex reveals specificity of tRNA U8 modification. Nucleic Acids Res 42:6673-85 (2014) PMID:24705700
- Liu Y et al. A [3Fe-4S] cluster is required for tRNA thiolation in archaea and eukaryotes. Proc Natl Acad Sci U S A 113:12703-12708 (2016) PMID:27791189
